BETA-OHASE 1, beta-carotene 3-hydroxylase 1 (Arabidopsis thaliana)

Lipid-related gene in the LIPID MAPS Proteome Database (LMP009902). Gene ID 828675. UniProt Q9SZZ8.

Synonyms: B1; BCH1; BETA CAROTENOID HYDROXYLASE 1; beta-hydroxylase 1; BETA-OHASE 1; chy1
EC Number: 1.14.13.129
Summary: Converts beta-carotene to zeaxanthin via cryptoxanthin.
Catalytic Activity: Beta-carotene + 2 NADH + 2 O(2) = zeaxanthin + 2 NAD(+) + 2 H(2)O. {ECO:0000269 PubMed:8798688}.
Disruption Phenotype: No visible phenotype when grown under normal light conditions; due to redundancy with BCH2. Bch1 and bch2 double mutant has no visible phenotype but lower levels of beta, beta-xanthophylls and increased beta-carotene and lutein. Cyp97c1, bch1 and bch2 triple mutant is paler and smaller than wild-type. {ECO:0000269 PubMed:12782726, ECO:0000269 PubMed:16890225}.
Function: Nonheme diiron monooxygenase involved in the biosynthesis of xanthophylls. Specific for beta-ring hydroxylations of beta-carotene. Has also a low activity toward the beta- and epsilon-rings of alpha-carotene. No activity with acyclic carotenoids such as lycopene and neurosporene. Uses ferredoxin as an electron donor (Probable). {ECO:0000305 PubMed:12782726, ECO:0000305 PubMed:16890225, ECO:0000305 PubMed:19147649, ECO:0000305 PubMed:8798688}.
Similarity: Belongs to the sterol desaturase family. {ECO:0000305}.
Subcellular Location: Plastid, chloroplast membrane {ECO:0000305}; Multi-pass membrane protein {ECO:0000305}.
Subunit: Homodimer. {ECO:0000305}.
Tissue Specificity: Expressed in leaves, flowers, stems, roots and siliques. {ECO:0000269 PubMed:11587509}.
KEGG pathways: Biosynthesis of secondary metabolites; Carotenoid biosynthesis; Metabolic pathways
GO function: carotene beta-ring hydroxylase activity (IGI); hydrolase activity (IEA); iron ion binding (IEA)
GO process: carotene metabolic process (IGI); fatty acid biosynthetic process (IEA); xanthophyll biosynthetic process (IGI)
GO component: chloroplast (IEA); integral component of membrane (IEA)
Domains: Fatty_acid_hydroxylase